Panipenem and betamipron (JP18)
KEGG drug D02509
Also called: Carbenin (TN)

Properties
Formula: C15H21N3O4S. C10H11NO3
Exact mass: 532.1992
Mol weight: 532.61
Component: Panipenem, Betamipron

Efficacy
Antibacterial

Classification
Anatomical Therapeutic Chemical (ATC) classification > J ANTIINFECTIVES FOR SYSTEMIC USE > J01 ANTIBACTERIALS FOR SYSTEMIC USE > J01D OTHER BETA-LACTAM ANTIBACTERIALS > J01DH Carbapenems > J01DH55 Panipenem and betamipron
Therapeutic category of drugs in Japan > 6  Agents against pathologic organisms and parasites > 61  Antibiotics > 613  Acting mainly on gram-positive and gram-negative bacteria > 6139  Others
Antimicrobials > Antibacterials > Cell wall biosynthesis inhibitor, beta-lactam > Carbapenem
Antimicrobials abbreviations > Antibacterials > Cell wall biosynthesis inhibitor, beta-lactam > Carbapenem
Drugs listed in the Japanese Pharmacopoeia > Chemicals

Comment
Therapeutic category: 6139
ATC code: J01DH55
Product: D02509<JP>

Cross-references
CAS: 138240-65-0
PubChem: 17396683
LigandBox: D02509
NIKKAJI: J578.629K
